Ozanezumab (USAN/INN)
KEGG drug D10331

[Properties]
* Formula: C6446H10016N1712O2010S48
* Exact mass: 145104.0760
* Mol weight: 145193.98
* Type: Peptide Monoclonal antibody
* Sequence: (Heavy chain) QVQLVQSGAE VKKPGASVKV SCKASGYTFT SYWMHWVRQA PGQGLEWIGN INPSNGGTNY NEKFKSKATM TRDTSTSTAY MELSSLRSED TAVYYCELMQ GYWGQGTLVT VSSASTKGPS VFPLAPSSKS TSGGTAALGC LVKDYFPEPV TVSWNSGALT SGVHTFPAVL QSSGLYSLSS VVTVPSSSLG TQTYICNVNH KPSNTKVDKK VEPKSCDKTH TCPPCPAPEL AGAPSVFLFP PKPKDTLMIS RTPEVTCVVV DVSHEDPEVK FNWYVDGVEV HNAKTKPREE QYNSTYRVVS VLTVLHQDWL NGKEYKCKVS NKALPAPIEK TISKAKGQPR EPQVYTLPPS RDELTKNQVS LTCLVKGFYP SDIAVEWESN GQPENNYKTT PPVLDSDGSF FLYSKLTVDK SRWQQGNVFS CSVMHEALHN HYTQKSLSLS PGK (Light chain) DIVMTQSPLS NPVTLGQPVS ISCRSSKSLL YKDGKTYLNW FLQRPGQSPQ LLIYLMSTRA SGVPDRFSGG GSGTDFTLKI SRVEAEDVGV YYCQQLVEYP LTFGQGTKLE IKRTVAAPSV FIFPPSDEQL KSGTASVVCL LNNFYPREAK VQWKVDNALQ SGNSQESVTE QDSKDSTYSL SSTLTLSKAD YEKHKVYACE VTHQGLSSPV TKSFNRGEC (Disulfide bridge: H22-H96, H140-H196, H216-L219, H222-H'222, H225-H'225, H257-H317, H363-H421, H'22-H'96, H'140-H'196, H'216-L'219, H'257-H'-317, H'363-H'421, L23-L93, L139-L199, L'23-L'93, L'139-L'199)

[Efficacy]
* Nogo protein inhibitor

[Targets]
* RTN4

[Classification]
* Target-based classification of drugs > Not elsewhere classified > Cellular process > Membrane trafficking > RTN4

[Comment]
* Treatment of ALS and multiple sclerosis

[Cross-references]
* CAS: 1310680-64-8
* PubChem: 172232425
